Enzyme N6-(dihydrolipoyl)lysine (cpd19172) in ModelSEED biochemistry

formula C8H16NORS2, charge 0; SMILES *NC(=O)CCCCC(S)CCS

Synonyms: Dihydrolipoamide-E

KEGG C15973; BiGG dhlam

Consumed in:
- NAD + Enzyme N6-(dihydrolipoyl)lysine <=> NADH + H+ + Enzyme N6-(lipoyl)lysine (rxn15694, EC 1.8.1.4)
- Succinyl-CoA + Enzyme N6-(dihydrolipoyl)lysine <=> CoA + [Dihydrolipoyllysine-residue succinyltransferase] S-succinyldihydrolipoyllysine (rxn31235, EC 2.3.1.61)
- Acetyl-CoA + Enzyme N6-(dihydrolipoyl)lysine <=> CoA + [Dihydrolipoyllysine-residue acetyltransferase] S-acetyldihydrolipoyllysine (rxn31433)
- Glutaryl-CoA + Enzyme N6-(dihydrolipoyl)lysine <=> CoA + S-Glutaryldihydrolipoamide-E (rxn39347)
- Isobutyryl-CoA + Enzyme N6-(dihydrolipoyl)lysine <=> CoA + [Dihydrolipoyllysine-residue (2-methylpropanoyl)transferase] S-(2-methylpropanoyl)dihydrolipoyllysine (rxn39350)
- Enzyme N6-(dihydrolipoyl)lysine + (S)-2-Methylbutanoyl-CoA <=> CoA + S-(2-Methylbutanoyl)-dihydrolipoamide-E (rxn39383)
- Isovaleryl-CoA + Enzyme N6-(dihydrolipoyl)lysine <=> CoA + S-(3-Methylbutanoyl)-dihydrolipoamide-E (rxn39442)